MNXR158597: HMR 2764

Reaction: (R)-carnitine [side 1] + (4E,7E,10E,13E,16E)-docosapentaenoylcarnitine [side 2] = (R)-carnitine [side 2] + (4E,7E,10E,13E,16E)-docosapentaenoylcarnitine [side 1]
Mass and charge balanced. Transport between compartments.
Compounds:
- (R)-carnitine (MNXM1105737; chebi:16347), C7H15NO3, charge 0, SMILES C[N+](C)(C)C[C@H](O)CC(=O)[O-]
- (4E,7E,10E,13E,16E)-docosapentaenoylcarnitine (MNXM8558; chebi:134423), C29H47NO4, charge 0, SMILES CCCCC/C=C/C/C=C/C/C=C/C/C=C/C/C=C/CCC(=O)OC(CC(=O)[O-])C[N+](C)(C)C

The same reaction in each source database:
- BiGG HMR_2764 (HMR 2764): L-Carnitine [cytosol] + Docosa-4,7,10,13,16-pentaenoyl carnitine [mitochondrion] = L-Carnitine [mitochondrion] + Docosa-4,7,10,13,16-pentaenoyl carnitine [cytosol]
